# IGKV3-20
Organism: Homo sapiens

Complexes listed under this subunit:
IGKV3-20 x2 [PDB; PDB:4m62, PDB:4m8q, PDB:4odx]